PDCD1 mutation
KEGG variant 5133v1, Homo sapiens
Type: Loss of function
Gene: PDCD1  programmed cell death protein 1 precursor

## Variations
  mutations; OmimVar: 600244

## Networks
  TCR/BCR signaling (nt06537)

## Diseases
  Infantile-onset multisystem autoimmune disease (H02540)

## References
  Kristiansen OP et al. CTLA-4 in autoimmune diseases--a general susceptibility gene to autoimmunity? Genes Immun 1:170-84 (2000) doi:10.1038/sj.gene.6363655
  Beenen AC et al. Beyond Cancer: Regulation and Function of PD-L1 in Health and Immune-Related Diseases. Int J Mol Sci 23:ijms23158599 (2022) doi:10.3390/ijms23158599
